Regulon: MetR regulon
Organism: Shewanella halifaxensis HAW-EB4
Source: RegPrecise 3
Regulator type: Transcription factor
Regulation mode: activator (repressor)
Size: 4 genes in 3 operons
Method: comparative genomics reconstruction; positions are relative to the first gene's start codon
Biological process: Methionine biosynthesis
Effector: Homocysteine
Regulator family: LysR
Regulator locus tag: Shal_3283
Regulog: MetR - Shewanellaceae

Regulated operons:
Operon metR
  Sites: ATGAGCAAAATTCAG at -162 (score 4.3); TCGAAACGAATTCAA at -48 (score 4.3)
  metR (Shal_3283): Homocysteine-responsive transcriptional regulator of methionine metabolism, LysR family
Operon glyA
  Site: ACGAAACTCTCTCAT at -119 (score 4)
  glyA (Shal_1203): Serine hydroxymethyltransferase (EC 2.1.2.1)
Operon ilvI-ilvH
  Site: ATGAATGTTCTTCAT at -244 (score 4.3)
  ilvI (Shal_2387): Acetolactate synthase large subunit (EC 2.2.1.6)
  ilvH (Shal_2388): Acetolactate synthase small subunit (EC 2.2.1.6)
